Pathway figure: A genetic model for regulation of polycystin signaling by cwp-5
Paper: A latent capacity of the C. elegans polycystins to disrupt sensory transduction is repressed by the single-pass ciliary membrane protein CWP-5. Renee M. Miller, et al. Dis Model Mech. 2010 Jul-Aug;3(7-8):441-450. PMC2898535, F4
Candidate Caenorhabditis elegans genes, from OCR of the figure and alias matching: lov-1, cwp-5, pkd-2

Caption: A genetic model for regulation of polycystin signaling by cwp-5. Our studies support a model in which CWP-5 facilitates polycystin signaling by repressing latent, toxic effects of the polycystins on sensory transduction. In wild-type animals, the sensory signals that elicit response behavior in C. elegans males are transduced both by the canonical LOV-1/PKD-2 polycystin complex, as well as by a secondary, as-yet-unidentified pathway (designated ‘X’), as shown in the central line. When cwp-5 function is lost in animals lacking both polycystins, no effect is seen, indicating that cwp-5 acts in the polycystin pathway. However, the loss of cwp-5 enhances the sensory defects of single polycystin mutants; this enhancement is dependent on the function of the remaining polycystin. The simplest genetic explanation for these observations is that cwp-5 mutants reveal that each of the polycystins has a latent capacity to interfere with the secondary pathway, as indicated in the upper and lower pathways. In wild-type animals, cwp-5 is likely to prevent the manifestation of this aberrant function; in addition, cwp-5 may also directly facilitate the response-promoting activity of the polycystins (dashed line). See Discussion for details.
